Reaction: 2 berberine + 2 H2O = 2 columbamine + O2
Mass and charge balanced.
Compounds:
- berberine (MNXM1416; chebi:16118), C20H18NO4, charge 1, SMILES COC1=C(OC)C2=C[N+]3=C(C=C2C=C1)C1=C(C=C2OCOC2=C1)CC3
- H2O (WATER; mnx:WATER), H2O, charge 0, SMILES [H]O[H]
- columbamine (MNXM1818; chebi:15920), C20H20NO4, charge 1, SMILES COC1=CC2=C(C=C1O)C1=CC3=CC=C(OC)C(OC)=C3C=[N+]1CC2
- O2 (MNXM735438; chebi:15379), O2, charge 0, SMILES O=O

The same reaction in each source database:
- KEGG: 2 Columbamine + Oxygen <=> 2 Berberine + 2 H2O
- MetaCyc: dioxygen + 2 columbamine => 2 H2O + 2 berberine
- Rhea: 2 columbamine + O2 = 2 berberine + 2 H2O
- ModelSEED: O2 + 2 Columbamine = 2 H2O + 2 Berberine

Names: columbamine:oxygen oxidoreductase (cyclizing); Columbamine:oxygen oxidoreductase (cyclizing); R00044; berberine synthase; columbamine oxidase
EC numbers: 1.21.3.2 (columbamine oxidase)
Source identifiers: KEGG R00044, MetaCyc COLUMBAMINE-OXIDASE-RXN, Rhea 23564, ModelSEED rxn00035
MetaNetX MNXR106354
